Organism: Bos taurus
Type: enzyme
EC: 1.14.14.14
General function: Secondary metabolites biosynthesis, transport and catabolism
Specific function: Catalyzes the formation of aromatic C18 estrogens from C19 androgens.

Associated metabolites:
Iron; Heme

Protein: Cytochrome P450 19A1 (gene CYP19A1, UniProt P46194, BMDBP00005, locus 10q26)